Reaction: H2O + cis-1,2-Dimethylstyrene 7,8-oxide <-> 2-Phenylpropane-1,2-diol (SABIO-RK)

Homo sapiens: soluble epoxide hydrolase (EC 3.3.2.10). Source: Human liver cytosolic epoxide hydrolases (PMID 3169021).
  - H2O + cis-1,2-Dimethylstyrene 7,8-oxide => 2-Phenylpropane-1,2-diol; tissue liver; rate law Michaelis-Menten; Vmax 1.108e-08 mol s^-1 g^-1, Km(cis-1,2-Dimethylstyrene 7,8-oxide) 8.3e-05 M
  - H2O + cis-1,2-Dimethylstyrene 7,8-oxide => 2-Phenylpropane-1,2-diol; tissue liver; rate law Michaelis-Menten; Km(cis-1,2-Dimethylstyrene 7,8-oxide) 8.9e-05 M, Vmax 5.667e-10 mol s^-1 g^-1